EGCG-activated eNOS pathways that improve cardiovascular function and anti-cancer effect in the presence of PDE5 inhibitor
New insights into the mechanisms of polyphenols beyond antioxidant properties; lessons from the green tea polyphenol, epigallocatechin 3-gallate. Hae-Suk Kim, et al. Redox Biol. 2014;2:187-195. PMC3909779, Fig. 1

EGCG-activated eNOS pathways that improve cardiovascular function and anti-cancer effect in the presence of PDE5 inhibitor. EGCG elevates cGMP levels through a specific receptor 67LR that stimulates the Akt/eNOS pathway. This pathway leads to vasodilation which contributes to improvement of cardiovascular function. In cancer cells, inhibition of PDE5 by treatment with Vardenafil leads to sustained elevations of cGMP levels. This elevated cGMP activates PKCδ/acidic sphingomyelinase (ASM) that contributes to apoptosis.

Possible Homo sapiens genes, matched automatically to the figure's text: AKT2, AKT3, NOS3, SMPD1, AKT1
